Pathway figure: Applications of biosensors.(a) A biosensor with an output, such as fluorescence, can be used in a screen
Paper: Biofuel metabolic engineering with biosensors. Stacy-Anne Morgan, et al. Curr Opin Chem Biol. ;35:150-158. PMC5161612, F3

Caption: Applications of biosensors.(a) A biosensor with an output, such as fluorescence, can be used in a screen. The metabolite of interest (MOI, orange) is detected by a biosensor, which drives the expression of an output signal (green) in proportion to the MOI concentration. The output signal, often fluorescence, is used to isolate high-producing variants through screening (e.g. FACS or plate reader assays). (b) A biosensor with a selectable output. The MOI drives the expression of a protein (purple) that provides a growth advantage to the cell. As depicted, an enzyme that neutralizes an antibiotic (red) is expressed in a ligand-dependent manner. Growing variants under selective pressure (e.g. in the presence of antibiotic) enriches the population with high-producing variants. (c) Biosensors for dynamic regulation of pathways. The MOI (orange) is detected by a biosensor (not depicted – biosensor actions are represented by feedback symbols) which alters expression of enzymes in the MOI pathway. The cartoon illustrates balancing of a pathway intermediate (MOI, orange) by repressing the preceding enzyme and activating the subsequent enzyme in the pathway (similar to []). (d) Visualization of pathway balancing. Enzyme activity is represented by tubes (i.e. maximal flux that can be carried). Regulation of enzyme concentration (by TFs or degradation) or activity (allostery) alters the flux capacity between pathway intermediates. When enzyme flux is imbalanced (top two examples), starting materials or intermediates accumulate and product formation is limited. When flux is balanced (bottom two examples), accumulation does not occur at any step. (e) Potential biofuel pathways and biosensors. Binding proteins and transcription factors (or regulated promoters) are shown with colors designating: known binder with no biosensor use published; demonstrated use as a biosensor; or biosensor applied to screening, selection, or pathway-balancing. AlkR []; AlkS [] AraC-mev []; BmoR []; DesT []; εFoF1 []; Erg20 []; FabT []; FadR []; FapR []; GlnK1 []; Idi []; IclR (ecocyc.org); LldR [], mBFP []; MglB []; NRI []; PdhR []; PgadE []; PGPD2 []; PHXT1 []; PrstA []; Rex []; rxYFP []; SoxR []; TTHA0766 [].
